A human signalling or metabolic network element (an asterisk marks a variant)

Definition:
KISS1* // KISS1R -> (GNAQ,GNA11) -> PLCB -> (Ca2+,DAG) -> PKC

Steps:
(1) KISS1* has lost its interaction with KISS1R.
(2) KISS1R activates (GNAQ,GNA11).
(3) (GNAQ,GNA11) activates PLCB (PLCB1, PLCB2, PLCB3, PLCB4).
(4) PLCB leads to (Ca2+,DAG) (Calcium cation, Diacylglycerol).
(5) (Ca2+,DAG) activates PKC (PRKCA, PRKCB, PRKCG).

Variants:
- 3814v1 (KISS1*)  KISS1 mutation

Metabolites:
- Calcium cation (C00076)
- Diacylglycerol (C00165)

Genes:
- KISS1; KiSS-1 metastasis suppressor (GeneID 3814)
- KISS1R; KISS1 receptor (GeneID 84634)
- GNAQ; G protein subunit alpha q (GeneID 2776)
- GNA11; G protein subunit alpha 11 (GeneID 2767)
- PLCB1; phospholipase C beta 1 (GeneID 23236)
- PLCB2; phospholipase C beta 2 (GeneID 5330)
- PLCB3; phospholipase C beta 3 (GeneID 5331)
- PLCB4; phospholipase C beta 4 (GeneID 5332)
- PRKCA; protein kinase C alpha (GeneID 5578)
- PRKCB; protein kinase C beta (GeneID 5579)
- PRKCG; protein kinase C gamma (GeneID 5582)

This network is Mutation-inactivated KISS1 to KISS1-KISS1R-PLCB-PKC signaling pathway.
KEGG network element N00870, Homo sapiens
Type: Variant

Network maps:
- KISS1-GnRH-LH/FSH-E2 signaling (nt06323)
- Hypogonadotropic hypogonadism (nt06361)

Diseases:
- Hypogonadotropic hypogonadism (H00255)

References:
- Topaloglu AK et al. Inactivating KISS1 mutation and hypogonadotropic hypogonadism. N Engl J Med 366:629-35 (2012) doi:10.1056/NEJMoa1111184
- Trevisan CM et al. Kisspeptin/GPR54 System: What Do We Know About Its Role in Human Reproduction? Cell Physiol Biochem 49:1259-1276 (2018) doi:10.1159/000493406
